# saredutant
Type: synthetic organic

Targets:
1. NK1 receptor [TACR1] (antagonist; pKi 6.1-6.6; human; PMID 9190866, 12206858)
2. NK2 receptor [Tacr2] (antagonist; pKi 9.2-9.4; rat; PMID 1313515)
3. NK2 receptor (antagonist, selective; pIC50 10.2; guinea pig; PMID 1334836)
4. NK2 receptor [TACR2] (antagonist, selective; pKi 9.4-9.7; human; PMID 9190866, 12206858, 7682062)
5. NK3 receptor [TACR3] (antagonist; pIC50 6.5; human; PMID 8117304)
6. NK3 receptor [TACR3] (antagonist; pKi 5.7-6.2; human; PMID 9190866, 12206858)